triosephosphate isomerase (EC 5.3.1.1): catalytic mechanism

Triosephosphate isomerase (TIM) is one of the most extensively characterised enzymes in the chemical literature. TIM is a glycolytic enzyme that catalyses the central reaction in the glycolytic pathway, the interconversion of D-glyceraldehyde 3-phosphate (GAP) and dihydroxyacetone phosphate (DHAP) with exceptionally high efficiency, while suppressing elimination of orthophosphate. It contains a large-scale catalytic loop motion, which alternates in open and closed positions. It is a homodimer and only the homodimer is fully active. TIM is known to exist in an unliganded and liganded conformation and the loop-6, in particular, would undergo the major conformational changes when there is a substrate or inhibitor bound at the active site. In addition, the shift of loop-6 preferentially stabilises the enediole phosphate intermediate. Its deficiency has been shown to enhance levels of dihydroxyacetone phosphate in humans and cause chronic anaemia and neuromuscular impairment. Due to its important place in glycolysis, TIM also forms an attractive target for drug design against parasites that have the ability to survive in the mammalian bloodstream. Among the various diseases currently ravaging the tropical world, those due to such parasites are some of the most serious ones (e.g., malaria and sleeping sickness). Control of these diseases is presently a major problem and has been a focus of attention of various agencies.
Reference protein: Triosephosphate isomerase, TPI1 (P00940) of Gallus gallus (Chicken)
Reaction: glycerone phosphate(2-) (CHEBI:57642) => D-glyceraldehyde 3-phosphate(2-) (CHEBI:59776)

Catalytic residues:
- Gly171 (Gly171 in PDB 1tph chain 1, CATH 3.20.20.70), main-N: electrostatic stabiliser
- Glu165 (Glu165 in PDB 1tph chain 1, CATH 3.20.20.70): activator, proton acceptor, proton donor
- Asn11 (Asn11 in PDB 1tph chain 1, CATH 3.20.20.70): electrostatic stabiliser
- Ser211 (Ser211 in PDB 1tph chain 1, CATH 3.20.20.70), main-N: electrostatic stabiliser, hydrogen bond donor
- Glu97 (Glu97 in PDB 1tph chain 1, CATH 3.20.20.70): proton acceptor, proton donor, steric role
- Lys13 (Lys13 in PDB 1tph chain 1, CATH 3.20.20.70): attractive charge-charge interaction, electrostatic stabiliser, hydrogen bond donor, proton acceptor, proton donor, proton relay
- His95 (His95 in PDB 1tph chain 1, CATH 3.20.20.70): activator, hydrogen bond acceptor, hydrogen bond donor, proton acceptor, proton donor

Mechanism proposal 1 (rating 3 of 3): To accomplish this isomerization, TIM first extracts a pro-R hydrogen from the C1 of DHAP and then stereospecifically introduces a proton onto the C2 atom. The flexible loop formed by residues 167-177 allows the active site to organise around substrate, and it's distortion has been shown to reduce catalytic activity and affinity for the reaction intermediate. Glu 165 acts as a general base to abstract the pro-R proton from C1 of DHAP, with electrophilic catalysis by His 95 and possibly also Asn 11 and Lys 13 serving to make the hydrogen more acidic and to stabilise the partial negative charge that forms on the carbonyl oxygen in the transition state. Formation of the cis-enediol intermediate is aided by His 95 also acting as a general acid to donate a proton to the substrate carbonyl oxygen. Then Glu 165 transfers a proton back to C2 of the intermediate to give GAP [PMID:19348462][PMID:9843453].
Step 1. Glu165 acts as the catalytic base, abstracting a proton from the alpha-carbonyl carbon.
Step 2. The enolate deprotonates His95. The deprotonation of neutral His95 creates a more favourable hydrogen bond between the residue and the enol-transition state than if the residue were protonated [PMID:9843453].
Step 3. His95 now acts as the catalytic base towards the enol, forming an aldehyde with concomitant reprotonation of C2 in a stereoselective manner.
Chemical components: proton transfer, native state of enzyme regenerated, assisted keto-enol tautomerisation
References: Stabilization of a reaction intermediate as a catalytic device: definition of the functional role of the flexible loop in triosephosphate isomerase (PMID:2185832); Proton Transfer in the Mechanism of Triosephosphate Isomerase† (PMID:9843453); Role of Loop−Loop Interactions in Coordinating Motions and Enzymatic Function in Triosephosphate Isomerase (PMID:19348462); Role of Lys-12 in Catalysis by Triosephosphate Isomerase: A Two-Part Substrate Approach (PMID:20481463); Crystal Structure of Recombinant Chicken Triosephosphate Isomerase-Phosphoglycolohydroxamate Complex at 1.8-.ANG. Resolution (PMID:8130195); Enzyme catalysis: not different, just better (PMID:2005961); Catalysis and Specificity in Enzymes: A Study of Triosephosphate Isomerase and Comparison with Methyl Glyoxal Synthase (PMID:14631822); Computational Modeling of the Catalytic Reaction in Triosephosphate Isomerase (PMID:15001364); How can a catalytic lesion be offset? The energetics of two pseudorevertant triosephosphate isomerases. (PMID:2361134); Structure of yeast triosephosphate isomerase at 1.9-.ANG. resolution (PMID:2204417); Role of Loop-Clamping Side Chains in Catalysis by Triosephosphate Isomerase (PMID:26570983); Mechanistic imperatives for deprotonation of carbon catalyzed by triosephosphate isomerase: enzyme activation by phosphite dianion, (PMID:24729658); Structural Mutations That Probe the Interactions between the Catalytic and Dianion Activation Sites of Triosephosphate Isomerase (PMID:23909928); Revisiting the Mechanism of the Triosephosphate Isomerase Reaction: The Role of the Fully Conserved Glutamic Acid 97 Residue (PMID:21671330); Comparison of the refined crystal structures of liganded and unliganded chicken, yeast and trypanosomal triosephosphate isomerase (PMID:1569570); Crystallographic analysis of the complex between triosephosphate isomerase and 2-phosphoglycolate at 2.5-.ANG. resolution: implications for catalysis (PMID:2204418); A Paradigm for Enzyme-Catalyzed Proton Transfer at Carbon: Triosephosphate Isomerase (PMID:22409228)

Mechanism proposal 2 (rating 2 of 3): In this proposal, Lys13 is the electrophile, rather than His95. In this mechanism, the first step is the same (Glu165 acts as the catalytic base). Then Lys13 acts as the electrophile, through the conserved Glu97, to reprotaonate the enolate. This cases His95 to rotate in the active site, correctly positioning it to abstract the proton from the terminal hydroxyl group, resulting in the re-protonation of C2 by Glu165.
Step 1. Glu165 acts as the catalytic base, abstracting a proton from the alpha-carbonyl carbon.
Step 2. The enolate ion deprotonates Lys13, with concomitant deprotonation of Glu97. This causes His95 to rotate.
Step 3. His95 now deprotonates the terminal hydroxyl group in an assisted tautomerisation with concomitant deprotonation of Glu165.
Step 4. In an inferred return step, Glu97 deprotonates His95.
Chemical components: inferred reaction step, native state of enzyme regenerated, proton relay, assisted keto-enol tautomerisation, proton transfer
References: Revisiting the Mechanism of the Triosephosphate Isomerase Reaction: The Role of the Fully Conserved Glutamic Acid 97 Residue (PMID:21671330); Catalysis and Specificity in Enzymes: A Study of Triosephosphate Isomerase and Comparison with Methyl Glyoxal Synthase (PMID:14631822)
